GMP biosynthesis in Prochlorococcus marinus (strain NATL1A)

Class: Purine metabolism

Sub-pathway: GMP from XMP (L-Gln route)
Step 1 of 1: GMP synthase [glutamine-hydrolyzing], gene guaA (NATL1_00351), UniProt A2BZD9, EC 6.3.5.2
  XMP + L-glutamine + ATP + H2O = GMP + L-glutamate + AMP + diphosphate + 2 H(+) [RHEA:11680]
  Function: Catalyzes the synthesis of GMP from XMP.
  Evidence for the pathway: by sequence model
